Reaction: NADP(+) + (3R)-3-Hydroxytetradecanoyl-[acyl-carrier protein] = 3-Oxotetradecanoyl-[acyl-carrier protein] + NADPH
Not balanced or not checked.
Compounds:
- NADP(+) (MNXM5; chebi:58349), C21H25N7O17P3, charge -3, SMILES NC(=O)C1=CC=C[N+]([C@@H]2O[C@H](COP(=O)([O-])OP(=O)([O-])OC[C@H]3O[C@@H](N4C=NC5=C4N=CN=C5N)[C@H](OP(=O)([O-])[O-])[C@@H]3O)[C@@H](O)[C@H]2O)=C1
- (3R)-3-Hydroxytetradecanoyl-[acyl-carrier protein] (MNXM728567; keggC:C04688), C14H27O2S*, charge 0, SMILES [*]SC(=O)C[C@H](O)CCCCCCCCCCC
- 3-Oxotetradecanoyl-[acyl-carrier protein] (MNXM728614; biggM:3omrsACP)
- NADPH (MNXM738702; chebi:57783), C21H26N7O17P3, charge -4, SMILES NC(=O)C1=CN([C@@H]2O[C@H](COP(=O)([O-])OP(=O)([O-])OC[C@H]3O[C@@H](N4C=NC5=C4N=CN=C5N)[C@H](OP(=O)([O-])[O-])[C@@H]3O)[C@@H](O)[C@H]2O)C=CC1

The same reaction in each source database:
- BiGG: (R)-3-Hydroxytetradecanoyl-[acyl-carrier protein] + Nicotinamide adenine dinucleotide phosphate = 3-Oxotetradecanoyl-[acyl-carrier protein] + H+ + Nicotinamide adenine dinucleotide phosphate - reduced
- BiGG: Nicotinamide adenine dinucleotide phosphate + (R)-3-Hydroxytetradecanoyl-[acyl-carrier protein] = H+ + Nicotinamide adenine dinucleotide phosphate - reduced + 3-Oxotetradecanoyl-[acyl-carrier protein]

Names: 3-oxoacyl-[acyl-carrier-protein] reductase (n-C14:0); 3-oxoacyl-[acyl-carrier-protein] reductase (C14:0 forming)(mitochondrial); 3-oxoacyl-[acyl-carrier-protein] reductase; fatty-acid synthase system; fatty-acyl-CoA synthase system
EC numbers: 1.1.1.100 (3-oxoacyl-[acyl-carrier-protein] reductase); 2.3.1.-; 2.3.1.85 (fatty-acid synthase system); 2.3.1.86 (fatty-acyl-CoA synthase system)
Source identifiers: BiGG 3OAR140, BiGG 3OAR140_1, BiGG 3OAR140_m
MetaNetX MNXR152660
